Multiple MuSK signaling pathways and the aging neuromuscular junction
Multiple MuSK signaling pathways and the aging neuromuscular junction. Lauren A. Fish, et al. Neurosci Lett. ;731:135014-135014. PMC8730820, F2

MuSK signals through three distinct pathways. (A) In the canonical Agrin-LRP4-MuSK pathway, neural agrin binds LRP4, potentiating the binding between LRP4 and MuSK via the Ig1 domain. Following MuSK activation, phosphorylation of Dok7 initiates a downstream signaling cascade resulting in anchoring of AChRs at the muscle membrane. (B) MuSK-Wnt pathway. Wnts can bind MuSK via the CRD/Fz domain. Downstream events include activation of both canonical Wnt and planar cell polarity cascades. Wnts may also affect AChR clustering dynamics. (C) MuSK-BMP pathway. BMPs bind MuSK via the Ig3 domain. MuSK-BMP signaling induces Smad1/5/8 phosphorylation and induces expression of a set of MuSK-BMP dependent transcripts in myoblasts and myotubes. MuSK also binds Type I BMP receptors, but the domain mediating this interaction is currently unknown. The MuSK-BMP pathway does not require MuSK tyrosine kinase activity. See text for additional details.

Possible Homo sapiens genes, matched automatically to the figure's text: LRP4, DOK7, MUSK, CTNNB1, SMAD5, SMAD1, F2, CAD, SMAD4
Possible Mus musculus genes, matched automatically to the figure's text: tk, Lrp4, Dok7, Musk, Ctnnb1, pcp, Smad5, Smad1, F2, Cad, Smad4, Wnt11
